A drug

Properties:
Formula: C20H22N5O6S. Na
Exact mass: 483.1188
Mol weight: 483.48

Efficacy:
Antibacterial, Cell wall biosynthesis inhibitor

Targets:
penicillin binding protein

Pathways of the targets:
Peptidoglycan biosynthesis (ko00550)

Interactions:
Drug interaction

Class:
Antibacterial
DG01710  beta-Lactam antibiotic
DG01713  Penicillin skeleton group
DG01480  Penicillin
DG01780  Extended spectrum penicillin

Name of this drug: Azlocillin sodium
KEGG drug D03039
Also called: Azlin (TN)

Classification:
Anatomical Therapeutic Chemical (ATC) classification > J ANTIINFECTIVES FOR SYSTEMIC USE > J01 ANTIBACTERIALS FOR SYSTEMIC USE > J01C BETA-LACTAM ANTIBACTERIALS, PENICILLINS > J01CA Penicillins with extended spectrum > J01CA09 Azlocillin
Drug groups > Antibacterial > DG01710  beta-Lactam antibiotic > DG01713  Penicillin skeleton group > DG01480  Penicillin > DG00524  Azlocillin
Drug groups > Antibacterial > DG01780  Extended spectrum penicillin > DG00524  Azlocillin
Antimicrobials > Antibacterials > Cell wall biosynthesis inhibitor, beta-lactam > Extended spectrum penicillin

Comment:
ATC code: J01CA09
Chemical structure group: DG00524

Cross-references:
CAS: 37091-65-9
PubChem: 17397194
LigandBox: D03039
NIKKAJI: J260.737I
